DsrEFH-Persulfides (cpd26988) in ModelSEED biochemistry

MetaCyc DsrEFH-Persulfides

Formed in:
- DsrEFH-Complexes + Perthiols <=> DsrEFH-Persulfides + Thiols (rxn22252)
Consumed in:
- DsrC-sulfur-carrier-proteins + DsrEFH-Persulfides <=> DsrC-persulfides + DsrEFH-Complexes (rxn22253)